Tetrachlorodibenzodioxin (part 10 of 41)
Mus musculus, Comparative Toxicogenomics Database, MeSH D013749

- [Tetrachlorodibenzodioxin binds to AHR protein] which results in increased expression of ANTXR2 mRNA (PMID 16214954)
- [Tetrachlorodibenzodioxin binds to AHR protein] which results in increased expression of APRT mRNA (PMID 16214954)
- [Tetrachlorodibenzodioxin binds to AHR protein] which results in increased expression of ATP6V0A1 mRNA (PMID 16214954)
- [Tetrachlorodibenzodioxin binds to AHR protein] which results in increased expression of AXIN2 mRNA (PMID 16214954)
- [Tetrachlorodibenzodioxin binds to AHR protein] which results in increased expression of BLTP3B mRNA (PMID 16214954)
- [Tetrachlorodibenzodioxin binds to AHR protein] which results in increased expression of BLVRB mRNA (PMID 16214954)
- [Tetrachlorodibenzodioxin binds to AHR protein] which results in increased expression of CBR1 mRNA (PMID 16214954)
- [Tetrachlorodibenzodioxin binds to AHR protein] which results in increased expression of CBR3 mRNA (PMID 16214954)
- [Tetrachlorodibenzodioxin binds to AHR protein] which results in increased expression of CCDC30 mRNA (PMID 16214954)
- [Tetrachlorodibenzodioxin binds to AHR protein] which results in increased expression of CCS mRNA (PMID 16214954)
- [Tetrachlorodibenzodioxin binds to AHR protein] which results in increased expression of CCT6A mRNA (PMID 16214954)
- [Tetrachlorodibenzodioxin binds to AHR protein] which results in increased expression of CD59A mRNA (PMID 16214954)
- [Tetrachlorodibenzodioxin binds to AHR protein] which results in increased expression of CDH2 mRNA (PMID 16214954)
- [Tetrachlorodibenzodioxin binds to AHR protein] which results in increased expression of CDIPT mRNA (PMID 16214954)
- [Tetrachlorodibenzodioxin binds to AHR protein] which results in increased expression of CES1C mRNA (PMID 16214954)
- [Tetrachlorodibenzodioxin binds to AHR protein] which results in increased expression of CFB mRNA (PMID 16214954)
- [Tetrachlorodibenzodioxin binds to AHR protein] which results in increased expression of CFDP1 mRNA (PMID 16214954)
- [Tetrachlorodibenzodioxin binds to AHR protein] which results in increased expression of CLNS1A mRNA (PMID 16214954)
- [Tetrachlorodibenzodioxin binds to AHR protein] which results in increased expression of CNIH1 mRNA (PMID 16214954)
- [Tetrachlorodibenzodioxin binds to AHR protein] which results in increased expression of CNPY2 mRNA (PMID 16214954)
- [Tetrachlorodibenzodioxin binds to AHR protein] which results in increased expression of COMT mRNA (PMID 16214954)
- [Tetrachlorodibenzodioxin binds to AHR protein] which results in increased expression of COX19 mRNA (PMID 16214954)
- [Tetrachlorodibenzodioxin binds to AHR protein] which results in increased expression of CYB5A mRNA (PMID 16214954)
- [Tetrachlorodibenzodioxin binds to AHR protein] which results in increased expression of CYFIP2 mRNA (PMID 16214954)
- [Tetrachlorodibenzodioxin binds to AHR protein] which results in increased expression of CYP1A1 mRNA (PMID 11061999, 16214954, 19182260)
- [Tetrachlorodibenzodioxin binds to AHR protein] which results in increased expression of CYP1B1 mRNA (PMID 16214954)
- [Tetrachlorodibenzodioxin binds to AHR protein] which results in increased expression of CYP2A4 mRNA (PMID 16214954)
- [Tetrachlorodibenzodioxin binds to AHR protein] which results in increased expression of CYP2C50 mRNA (PMID 16214954)
- [Tetrachlorodibenzodioxin binds to AHR protein] which results in increased expression of DCTN6 mRNA (PMID 16214954)
- [Tetrachlorodibenzodioxin binds to AHR protein] which results in increased expression of DEPTOR mRNA (PMID 16214954)
- [Tetrachlorodibenzodioxin binds to AHR protein] which results in increased expression of DERL1 mRNA (PMID 16214954)
- [Tetrachlorodibenzodioxin binds to AHR protein] which results in increased expression of DHPS mRNA (PMID 16214954)
- [Tetrachlorodibenzodioxin binds to AHR protein] which results in increased expression of DLAT mRNA (PMID 16214954)
- [Tetrachlorodibenzodioxin binds to AHR protein] which results in increased expression of DNA2 mRNA (PMID 16214954)
- [Tetrachlorodibenzodioxin binds to AHR protein] which results in increased expression of DSTN mRNA (PMID 16214954)
- [Tetrachlorodibenzodioxin binds to AHR protein] which results in increased expression of DUS1L mRNA (PMID 16214954)
- [Tetrachlorodibenzodioxin binds to AHR protein] which results in increased expression of DYM mRNA (PMID 16214954)
- [Tetrachlorodibenzodioxin binds to AHR protein] which results in increased expression of DYNLL1 mRNA (PMID 16214954)
- [Tetrachlorodibenzodioxin binds to AHR protein] which results in increased expression of ECSIT mRNA (PMID 16214954)
- [Tetrachlorodibenzodioxin binds to AHR protein] which results in increased expression of EEF1G mRNA (PMID 16214954)
- [Tetrachlorodibenzodioxin binds to AHR protein] which results in increased expression of EIF3E mRNA (PMID 16214954)
- [Tetrachlorodibenzodioxin binds to AHR protein] which results in increased expression of EIF3L mRNA (PMID 16214954)
- [Tetrachlorodibenzodioxin binds to AHR protein] which results in increased expression of EIF6 mRNA (PMID 16214954)
- [Tetrachlorodibenzodioxin binds to AHR protein] which results in increased expression of EMC8 mRNA (PMID 16214954)
- [Tetrachlorodibenzodioxin binds to AHR protein] which results in increased expression of EML4 mRNA (PMID 16214954)
- [Tetrachlorodibenzodioxin binds to AHR protein] which results in increased expression of ENTPD5 mRNA (PMID 16214954)
- [Tetrachlorodibenzodioxin binds to AHR protein] which results in increased expression of ESD mRNA (PMID 16214954)
- [Tetrachlorodibenzodioxin binds to AHR protein] which results in increased expression of ESRRG mRNA (PMID 16214954)
- [Tetrachlorodibenzodioxin binds to AHR protein] which results in increased expression of ETNK1 mRNA (PMID 16214954)
- [Tetrachlorodibenzodioxin binds to AHR protein] which results in increased expression of EXOC3 mRNA (PMID 16214954)
- [Tetrachlorodibenzodioxin binds to AHR protein] which results in increased expression of FAAH mRNA (PMID 16214954)
- [Tetrachlorodibenzodioxin binds to AHR protein] which results in increased expression of FABP12 mRNA (PMID 16214954)
- [Tetrachlorodibenzodioxin binds to AHR protein] which results in increased expression of FBP1 mRNA (PMID 16214954)
- [Tetrachlorodibenzodioxin binds to AHR protein] which results in increased expression of FBXO8 mRNA (PMID 16214954)
- [Tetrachlorodibenzodioxin binds to AHR protein] which results in increased expression of FBXW9 mRNA (PMID 16214954)
- [Tetrachlorodibenzodioxin binds to AHR protein] which results in increased expression of FLOT1 mRNA (PMID 16214954)
- [Tetrachlorodibenzodioxin binds to AHR protein] which results in increased expression of FMO1 mRNA (PMID 16214954)
- [Tetrachlorodibenzodioxin binds to AHR protein] which results in increased expression of FMO2 mRNA (PMID 16214954)
- [Tetrachlorodibenzodioxin binds to AHR protein] which results in increased expression of FMO3 mRNA (PMID 16214954)
- [Tetrachlorodibenzodioxin binds to AHR protein] which results in increased expression of GBE1 mRNA (PMID 16214954)
- [Tetrachlorodibenzodioxin binds to AHR protein] which results in increased expression of GFER mRNA (PMID 16214954)
- [Tetrachlorodibenzodioxin binds to AHR protein] which results in increased expression of GLRX5 mRNA (PMID 16214954)
- [Tetrachlorodibenzodioxin binds to AHR protein] which results in increased expression of GMNN mRNA (PMID 16214954)
- [Tetrachlorodibenzodioxin binds to AHR protein] which results in increased expression of GRAMD1C mRNA (PMID 16214954)
- [Tetrachlorodibenzodioxin binds to AHR protein] which results in increased expression of GSR mRNA (PMID 16214954)
- [Tetrachlorodibenzodioxin binds to AHR protein] which results in increased expression of GSTM1 mRNA (PMID 16214954)
- [Tetrachlorodibenzodioxin binds to AHR protein] which results in increased expression of GSTM2 mRNA (PMID 16214954)
- [Tetrachlorodibenzodioxin binds to AHR protein] which results in increased expression of GSTM3 mRNA (PMID 16214954)
- [Tetrachlorodibenzodioxin binds to AHR protein] which results in increased expression of GSTM4 mRNA (PMID 16214954)
- [Tetrachlorodibenzodioxin binds to AHR protein] which results in increased expression of GTF2I mRNA (PMID 16214954)
- [Tetrachlorodibenzodioxin binds to AHR protein] which results in increased expression of GTF3A mRNA (PMID 16214954)
- [Tetrachlorodibenzodioxin binds to AHR protein] which results in increased expression of H6PD mRNA (PMID 16214954)
- [Tetrachlorodibenzodioxin binds to AHR protein] which results in increased expression of HACD3 mRNA (PMID 16214954)
- [Tetrachlorodibenzodioxin binds to AHR protein] which results in increased expression of HADH mRNA (PMID 16214954)
- [Tetrachlorodibenzodioxin binds to AHR protein] which results in increased expression of HECTD2 mRNA (PMID 16214954)
- [Tetrachlorodibenzodioxin binds to AHR protein] which results in increased expression of HEXA mRNA (PMID 16214954)
- [Tetrachlorodibenzodioxin binds to AHR protein] which results in increased expression of HGFAC mRNA (PMID 16214954)
- [Tetrachlorodibenzodioxin binds to AHR protein] which results in increased expression of HJURP mRNA (PMID 16214954)
- [Tetrachlorodibenzodioxin binds to AHR protein] which results in increased expression of HMGB2 mRNA (PMID 16214954)
- [Tetrachlorodibenzodioxin binds to AHR protein] which results in increased expression of HPGD mRNA (PMID 16214954)
- [Tetrachlorodibenzodioxin binds to AHR protein] which results in increased expression of HSD17B2 mRNA (PMID 16214954)
- [Tetrachlorodibenzodioxin binds to AHR protein] which results in increased expression of HSPA2 mRNA (PMID 16214954)
- [Tetrachlorodibenzodioxin binds to AHR protein] which results in increased expression of HTATIP2 mRNA (PMID 16214954)
- [Tetrachlorodibenzodioxin binds to AHR protein] which results in increased expression of IMPDH2 mRNA (PMID 16214954)
- [Tetrachlorodibenzodioxin binds to AHR protein] which results in increased expression of INSL6 mRNA (PMID 16214954)
- [Tetrachlorodibenzodioxin binds to AHR protein] which results in increased expression of IPO13 mRNA (PMID 16214954)
- [Tetrachlorodibenzodioxin binds to AHR protein] which results in increased expression of JMJD8 mRNA (PMID 16214954)
- [Tetrachlorodibenzodioxin binds to AHR protein] which results in increased expression of JOSD1 mRNA (PMID 16214954)
- [Tetrachlorodibenzodioxin binds to AHR protein] which results in increased expression of LAMB3 mRNA (PMID 16214954)
- [Tetrachlorodibenzodioxin binds to AHR protein] which results in increased expression of LMO7 mRNA (PMID 16214954)
- [Tetrachlorodibenzodioxin binds to AHR protein] which results in increased expression of LONP2 mRNA (PMID 16214954)
- [Tetrachlorodibenzodioxin binds to AHR protein] which results in increased expression of LRP4 mRNA (PMID 16214954)
- [Tetrachlorodibenzodioxin binds to AHR protein] which results in increased expression of LY6A mRNA (PMID 16214954)
- [Tetrachlorodibenzodioxin binds to AHR protein] which results in increased expression of MAN1A mRNA (PMID 16214954)
- [Tetrachlorodibenzodioxin binds to AHR protein] which results in increased expression of MAN2B1 mRNA (PMID 16214954)
- [Tetrachlorodibenzodioxin binds to AHR protein] which results in increased expression of MARS1 mRNA (PMID 16214954)
- [Tetrachlorodibenzodioxin binds to AHR protein] which results in increased expression of METTL27 mRNA (PMID 16214954)
- [Tetrachlorodibenzodioxin binds to AHR protein] which results in increased expression of MGLL mRNA (PMID 16214954)
- [Tetrachlorodibenzodioxin binds to AHR protein] which results in increased expression of MICU2 mRNA (PMID 16214954)
- [Tetrachlorodibenzodioxin binds to AHR protein] which results in increased expression of MOCOS mRNA (PMID 16214954)
- [Tetrachlorodibenzodioxin binds to AHR protein] which results in increased expression of MRPS7 mRNA (PMID 16214954)
- [Tetrachlorodibenzodioxin binds to AHR protein] which results in increased expression of MSRB3 mRNA (PMID 16214954)
- [Tetrachlorodibenzodioxin binds to AHR protein] which results in increased expression of MTHFSD mRNA (PMID 16214954)
- [Tetrachlorodibenzodioxin binds to AHR protein] which results in increased expression of MYO1B mRNA (PMID 16214954)
- [Tetrachlorodibenzodioxin binds to AHR protein] which results in increased expression of NAGS mRNA (PMID 16214954)
- [Tetrachlorodibenzodioxin binds to AHR protein] which results in increased expression of NECAP1 mRNA (PMID 16214954)
- [Tetrachlorodibenzodioxin binds to AHR protein] which results in increased expression of NLRP6 mRNA (PMID 16214954)
- [Tetrachlorodibenzodioxin binds to AHR protein] which results in increased expression of NOTCH1 mRNA (PMID 16214954)
- [Tetrachlorodibenzodioxin binds to AHR protein] which results in increased expression of NQO1 mRNA (PMID 16214954)
- [Tetrachlorodibenzodioxin binds to AHR protein] which results in increased expression of NR1I3 mRNA (PMID 16214954)
- [Tetrachlorodibenzodioxin binds to AHR protein] which results in increased expression of NR2C1 mRNA (PMID 16214954)
- [Tetrachlorodibenzodioxin binds to AHR protein] which results in increased expression of NSUN2 mRNA (PMID 16214954)
- [Tetrachlorodibenzodioxin binds to AHR protein] which results in increased expression of NUCB1 mRNA (PMID 16214954)
- [Tetrachlorodibenzodioxin binds to AHR protein] which results in increased expression of NUP155 mRNA (PMID 16214954)
- [Tetrachlorodibenzodioxin binds to AHR protein] which results in increased expression of PCP4L1 mRNA (PMID 16214954)
- [Tetrachlorodibenzodioxin binds to AHR protein] which results in increased expression of PDE2A mRNA (PMID 16214954)
- [Tetrachlorodibenzodioxin binds to AHR protein] which results in increased expression of PDZRN3 mRNA (PMID 16214954)
- [Tetrachlorodibenzodioxin binds to AHR protein] which results in increased expression of PEBP1 mRNA (PMID 16214954)
- [Tetrachlorodibenzodioxin binds to AHR protein] which results in increased expression of PEPD mRNA (PMID 16214954)
- [Tetrachlorodibenzodioxin binds to AHR protein] which results in increased expression of PERP mRNA (PMID 16214954)
- [Tetrachlorodibenzodioxin binds to AHR protein] which results in increased expression of PIGX mRNA (PMID 16214954)
- [Tetrachlorodibenzodioxin binds to AHR protein] which results in increased expression of PIK3AP1 mRNA (PMID 16214954)
- [Tetrachlorodibenzodioxin binds to AHR protein] which results in increased expression of PJA1 mRNA (PMID 16214954)
- [Tetrachlorodibenzodioxin binds to AHR protein] which results in increased expression of PLA2G12A mRNA (PMID 16214954)
- [Tetrachlorodibenzodioxin binds to AHR protein] which results in increased expression of PLCG1 mRNA (PMID 16214954)
- [Tetrachlorodibenzodioxin binds to AHR protein] which results in increased expression of PLPP3 mRNA (PMID 16214954)
- [Tetrachlorodibenzodioxin binds to AHR protein] which results in increased expression of PMM1 mRNA (PMID 16214954)
- [Tetrachlorodibenzodioxin binds to AHR protein] which results in increased expression of PREP mRNA (PMID 16214954)
- [Tetrachlorodibenzodioxin binds to AHR protein] which results in increased expression of PSMB5 mRNA (PMID 16214954)
- [Tetrachlorodibenzodioxin binds to AHR protein] which results in increased expression of PTGR3 mRNA (PMID 16214954)
- [Tetrachlorodibenzodioxin binds to AHR protein] which results in increased expression of RACK1 mRNA (PMID 16214954)
- [Tetrachlorodibenzodioxin binds to AHR protein] which results in increased expression of RCBTB2 mRNA (PMID 16214954)
- [Tetrachlorodibenzodioxin binds to AHR protein] which results in increased expression of REXO2 mRNA (PMID 16214954)
- [Tetrachlorodibenzodioxin binds to AHR protein] which results in increased expression of RIT1 mRNA (PMID 16214954)
- [Tetrachlorodibenzodioxin binds to AHR protein] which results in increased expression of RMDN2 mRNA (PMID 16214954)
- [Tetrachlorodibenzodioxin binds to AHR protein] which results in increased expression of RPA1 mRNA (PMID 16214954)
- [Tetrachlorodibenzodioxin binds to AHR protein] which results in increased expression of RPAIN mRNA (PMID 16214954)
- [Tetrachlorodibenzodioxin binds to AHR protein] which results in increased expression of RPL10A mRNA (PMID 16214954)
- [Tetrachlorodibenzodioxin binds to AHR protein] which results in increased expression of RPL13 mRNA (PMID 16214954)
- [Tetrachlorodibenzodioxin binds to AHR protein] which results in increased expression of RPL14 mRNA (PMID 16214954)
- [Tetrachlorodibenzodioxin binds to AHR protein] which results in increased expression of RPL15 mRNA (PMID 16214954)
- [Tetrachlorodibenzodioxin binds to AHR protein] which results in increased expression of RPL17 mRNA (PMID 16214954)
- [Tetrachlorodibenzodioxin binds to AHR protein] which results in increased expression of RPL22 mRNA (PMID 16214954)
- [Tetrachlorodibenzodioxin binds to AHR protein] which results in increased expression of RPL23A mRNA (PMID 16214954)
- [Tetrachlorodibenzodioxin binds to AHR protein] which results in increased expression of RPL23 mRNA (PMID 16214954)
- [Tetrachlorodibenzodioxin binds to AHR protein] which results in increased expression of RPL26 mRNA (PMID 16214954)
- [Tetrachlorodibenzodioxin binds to AHR protein] which results in increased expression of RPL27A mRNA (PMID 16214954)
- [Tetrachlorodibenzodioxin binds to AHR protein] which results in increased expression of RPL37 mRNA (PMID 16214954)
- [Tetrachlorodibenzodioxin binds to AHR protein] which results in increased expression of RPL4 mRNA (PMID 16214954)
- [Tetrachlorodibenzodioxin binds to AHR protein] which results in increased expression of RPL5 mRNA (PMID 16214954)
- [Tetrachlorodibenzodioxin binds to AHR protein] which results in increased expression of RPL7 mRNA (PMID 16214954)
- [Tetrachlorodibenzodioxin binds to AHR protein] which results in increased expression of RPL8 mRNA (PMID 16214954)
- [Tetrachlorodibenzodioxin binds to AHR protein] which results in increased expression of RPS11 mRNA (PMID 16214954)
- [Tetrachlorodibenzodioxin binds to AHR protein] which results in increased expression of RPS12 mRNA (PMID 16214954)
- [Tetrachlorodibenzodioxin binds to AHR protein] which results in increased expression of RPS15 mRNA (PMID 16214954)
- [Tetrachlorodibenzodioxin binds to AHR protein] which results in increased expression of RPS18 mRNA (PMID 16214954)
- [Tetrachlorodibenzodioxin binds to AHR protein] which results in increased expression of RPS19 mRNA (PMID 16214954)
- [Tetrachlorodibenzodioxin binds to AHR protein] which results in increased expression of RPS21 mRNA (PMID 16214954)
- [Tetrachlorodibenzodioxin binds to AHR protein] which results in increased expression of RPS3A mRNA (PMID 16214954)
- [Tetrachlorodibenzodioxin binds to AHR protein] which results in increased expression of RPS6 mRNA (PMID 16214954)
- [Tetrachlorodibenzodioxin binds to AHR protein] which results in increased expression of RPS7 mRNA (PMID 16214954)
- [Tetrachlorodibenzodioxin binds to AHR protein] which results in increased expression of RPS9 mRNA (PMID 16214954)
- [Tetrachlorodibenzodioxin binds to AHR protein] which results in increased expression of RRAS2 mRNA (PMID 16214954)
- [Tetrachlorodibenzodioxin binds to AHR protein] which results in increased expression of RTCB mRNA (PMID 16214954)
- [Tetrachlorodibenzodioxin binds to AHR protein] which results in increased expression of RWDD2B mRNA (PMID 16214954)
- [Tetrachlorodibenzodioxin binds to AHR protein] which results in increased expression of SAP30 mRNA (PMID 16214954)
- [Tetrachlorodibenzodioxin binds to AHR protein] which results in increased expression of SBDS mRNA (PMID 16214954)
- [Tetrachlorodibenzodioxin binds to AHR protein] which results in increased expression of SCNN1A mRNA (PMID 16214954)
- [Tetrachlorodibenzodioxin binds to AHR protein] which results in increased expression of SCPEP1 mRNA (PMID 16214954)
- [Tetrachlorodibenzodioxin binds to AHR protein] which results in increased expression of SELENBP1 mRNA (PMID 16214954)
- [Tetrachlorodibenzodioxin binds to AHR protein] which results in increased expression of SELENOK mRNA (PMID 16214954)
- [Tetrachlorodibenzodioxin binds to AHR protein] which results in increased expression of SERPINA6 mRNA (PMID 16214954)
- [Tetrachlorodibenzodioxin binds to AHR protein] which results in increased expression of SERPINE1 mRNA (PMID 16214954)
- [Tetrachlorodibenzodioxin binds to AHR protein] which results in increased expression of SHMT2 mRNA (PMID 16214954)
- [Tetrachlorodibenzodioxin binds to AHR protein] which results in increased expression of SLC25A28 mRNA (PMID 16214954)
- [Tetrachlorodibenzodioxin binds to AHR protein] which results in increased expression of SLC25A46 mRNA (PMID 16214954)
- [Tetrachlorodibenzodioxin binds to AHR protein] which results in increased expression of SLC35D1 mRNA (PMID 16214954)
- [Tetrachlorodibenzodioxin binds to AHR protein] which results in increased expression of SLC35F5 mRNA (PMID 16214954)
- [Tetrachlorodibenzodioxin binds to AHR protein] which results in increased expression of SLC46A3 mRNA (PMID 16214954)
- [Tetrachlorodibenzodioxin binds to AHR protein] which results in increased expression of SLC66A2 mRNA (PMID 16214954)
- [Tetrachlorodibenzodioxin binds to AHR protein] which results in increased expression of SRXN1 mRNA (PMID 16214954)
- [Tetrachlorodibenzodioxin binds to AHR protein] which results in increased expression of SULT5A1 mRNA (PMID 16214954)
- [Tetrachlorodibenzodioxin binds to AHR protein] which results in increased expression of TBC1D16 mRNA (PMID 16214954)
- [Tetrachlorodibenzodioxin binds to AHR protein] which results in increased expression of TBCA mRNA (PMID 16214954)
- [Tetrachlorodibenzodioxin binds to AHR protein] which results in increased expression of TBCEL mRNA (PMID 16214954)
- [Tetrachlorodibenzodioxin binds to AHR protein] which results in increased expression of TCF4 mRNA (PMID 16214954)
- [Tetrachlorodibenzodioxin binds to AHR protein] which results in increased expression of TCP1 mRNA (PMID 16214954)
- [Tetrachlorodibenzodioxin binds to AHR protein] which results in increased expression of THNSL2 mRNA (PMID 16214954)
- [Tetrachlorodibenzodioxin binds to AHR protein] which results in increased expression of TIMP3 mRNA (PMID 16214954)
- [Tetrachlorodibenzodioxin binds to AHR protein] which results in increased expression of TIPARP mRNA (PMID 16214954)
- [Tetrachlorodibenzodioxin binds to AHR protein] which results in increased expression of TKT mRNA (PMID 16214954)
- [Tetrachlorodibenzodioxin binds to AHR protein] which results in increased expression of TMED7 mRNA (PMID 16214954)
- [Tetrachlorodibenzodioxin binds to AHR protein] which results in increased expression of TNFAIP2 mRNA (PMID 16214954)
- [Tetrachlorodibenzodioxin binds to AHR protein] which results in increased expression of TNFRSF19 mRNA (PMID 16214954)
- [Tetrachlorodibenzodioxin binds to AHR protein] which results in increased expression of TPM1 mRNA (PMID 16214954)
- [Tetrachlorodibenzodioxin binds to AHR protein] which results in increased expression of TRIAP1 mRNA (PMID 16214954)
- [Tetrachlorodibenzodioxin binds to AHR protein] which results in increased expression of TUBA8 mRNA (PMID 16214954)
- [Tetrachlorodibenzodioxin binds to AHR protein] which results in increased expression of TWSG1 mRNA (PMID 16214954)
- [Tetrachlorodibenzodioxin binds to AHR protein] which results in increased expression of TXNL4A mRNA (PMID 16214954)
- [Tetrachlorodibenzodioxin binds to AHR protein] which results in increased expression of TXNRD1 mRNA (PMID 16214954)
- [Tetrachlorodibenzodioxin binds to AHR protein] which results in increased expression of TYW1 mRNA (PMID 16214954)
- [Tetrachlorodibenzodioxin binds to AHR protein] which results in increased expression of UBE2E2 mRNA (PMID 16214954)
- [Tetrachlorodibenzodioxin binds to AHR protein] which results in increased expression of UCP2 mRNA (PMID 16214954)
- [Tetrachlorodibenzodioxin binds to AHR protein] which results in increased expression of UGDH mRNA (PMID 16214954)
- [Tetrachlorodibenzodioxin binds to AHR protein] which results in increased expression of UGT2B35 mRNA (PMID 16214954)
- [Tetrachlorodibenzodioxin binds to AHR protein] which results in increased expression of UMPS mRNA (PMID 16214954)
- [Tetrachlorodibenzodioxin binds to AHR protein] which results in increased expression of USP18 mRNA (PMID 16214954)
- [Tetrachlorodibenzodioxin binds to AHR protein] which results in increased expression of UVRAG mRNA (PMID 16214954)
- [Tetrachlorodibenzodioxin binds to AHR protein] which results in increased expression of VPS13D mRNA (PMID 16214954)
- [Tetrachlorodibenzodioxin binds to AHR protein] which results in increased expression of VPS29 mRNA (PMID 16214954)
- [Tetrachlorodibenzodioxin binds to AHR protein] which results in increased expression of WIPF3 mRNA (PMID 16214954)
- [Tetrachlorodibenzodioxin binds to AHR protein] which results in increased expression of WNT2 mRNA (PMID 16214954)
- [Tetrachlorodibenzodioxin binds to AHR protein] which results in increased expression of XDH mRNA (PMID 16214954)
- [Tetrachlorodibenzodioxin binds to AHR protein] which results in increased expression of XPOT mRNA (PMID 16214954)
- [Tetrachlorodibenzodioxin binds to AHR protein] which results in increased expression of ZMIZ2 mRNA (PMID 16214954)
- [Tetrachlorodibenzodioxin binds to AHR protein] which results in increased localization of AHR protein (PMID 20450880)
- Tetrachlorodibenzodioxin binds to and affects the activity of AHR protein (PMID 2848187)
- Tetrachlorodibenzodioxin binds to and affects the localization of AHR protein (PMID 10101030, 21292640, 6896205)
- [Tetrachlorodibenzodioxin binds to and affects the localization of AHR protein] promotes the reaction [[AHR protein binds to CYP1A1 enhancer] which results in increased expression of CYP1A1 mRNA] (PMID 21292640)
- [Tetrachlorodibenzodioxin binds to and affects the localization of AHR protein] which results in increased expression of CYP1A1 mRNA (PMID 21292640)
- Tetrachlorodibenzodioxin binds to and results in increased activity of AHR protein (PMID 10072167, 11120824, 11353134)
- [Tetrachlorodibenzodioxin binds to and results in increased activity of AHR protein] inhibits the reaction [Silicon Dioxide results in increased secretion of IL1B protein] (PMID 22273745)
- [Tetrachlorodibenzodioxin binds to and results in increased activity of AHR protein] promotes the reaction [Silicon Dioxide results in increased secretion of IL6 protein] (PMID 22273745)
- [[Tetrachlorodibenzodioxin binds to and results in increased activity of AHR protein] which co-treated with Silicon Dioxide] results in increased secretion of IL22 protein (PMID 22273745)
- [Tetrachlorodibenzodioxin binds to and results in increased activity of AHR protein] which results in decreased susceptibility to Silicon Dioxide (PMID 22273745)
- [Tetrachlorodibenzodioxin binds to and results in increased activity of AHR protein] which results in increased expression of CYP1A1 mRNA (PMID 12917420, 27837168, 33263770)
- [Tetrachlorodibenzodioxin binds to and results in increased activity of AHR protein] which results in increased expression of CYP1B1 mRNA (PMID 22483799, 27837168, 33263770)
- [Tetrachlorodibenzodioxin binds to and results in increased activity of AHR protein] which results in increased expression of UGT1A1 mRNA (PMID 33263770)
- [Tetrachlorodibenzodioxin binds to and results in increased activity of AHR protein] which results in increased secretion of IL22 protein (PMID 22273745)
- [Tetrachlorodibenzodioxin binds to and results in increased activity of AHR protein] which results in increased susceptibility to benzo(c)phenanthrene (PMID 9168260)
- Tetrachlorodibenzodioxin binds to and results in increased activity of and results in increased localization of AHR protein (PMID 12628580)
- Tetrachlorodibenzodioxin binds to and results in increased localization of AHR protein (PMID 11602686, 8390902)
- Tetrachlorodibenzodioxin binds to and results in increased localization of and results in increased activity of AHR protein (PMID 1329656)
- [Tetrachlorodibenzodioxin co-treated with 2,4,5,2',4',5'-hexachlorobiphenyl co-treated with Diethylhexyl Phthalate co-treated with bisphenol A co-treated with Dietary Sucrose co-treated with Dietary Fats] results in decreased expression of AHR mRNA (PMID 32784060)
- [Tetrachlorodibenzodioxin co-treated with AHR gene mutant form] results in decreased expression of ANAPC5 mRNA (PMID 19465110)
- [Tetrachlorodibenzodioxin co-treated with AHR gene mutant form] results in decreased expression of ASB1 mRNA (PMID 19465110)
- [Tetrachlorodibenzodioxin co-treated with AHR gene mutant form] results in decreased expression of CCNJL mRNA (PMID 19465110)
- [Tetrachlorodibenzodioxin co-treated with AHR gene mutant form] results in decreased expression of CS mRNA (PMID 19465110)
- [Tetrachlorodibenzodioxin co-treated with AHR gene mutant form] results in decreased expression of CTHRC1 mRNA (PMID 19465110)
- [Tetrachlorodibenzodioxin co-treated with AHR gene mutant form] results in decreased expression of CUX1 mRNA (PMID 19465110)
- [Tetrachlorodibenzodioxin co-treated with AHR gene mutant form] results in decreased expression of DAG1 mRNA (PMID 19465110)
- [Tetrachlorodibenzodioxin co-treated with AHR gene mutant form] results in decreased expression of DAGLB mRNA (PMID 19465110)
- [Tetrachlorodibenzodioxin co-treated with AHR gene mutant form] results in decreased expression of DDX52 mRNA (PMID 19465110)
